Gpr83 (MGI:MGI:95712)
GO-CAM causal activity model. Organism: Mus musculus.

Annotated activities:
- Gpr83 acts causally upstream of or within response to glucocorticoid [direct assay: PMID 1663214]
Other statements:
- Gpr83 (located in cilium) [sequence orthology: PMID 28154160]
- Gpr83 (located in non-motile cilium (part of accumbens nucleus)) [direct assay: PMID 24316073]
- Gpr83 (located in non-motile cilium (part of caudate nucleus)) [direct assay: PMID 24316073]
- Gpr83 (located in non-motile cilium (part of mammillary body)) [direct assay: PMID 24316073]
- Gpr83 (located in non-motile cilium (part of olfactory tubercle)) [direct assay: PMID 24316073]